Relations of Homo sapiens LINC01845 in Comparative Toxicogenomics Database, through Pathway Commons

LINC01845 is affected by benzo[a]pyrene [PMID 27901495].